enabled by bmp2b Drer
Organism: Danio rerio
Type: Gene Ontology causal activity model
Gene products: bmp2b

Activities:
1. activity of bmp2b [mutant phenotype: PMID 24308972]
   part of: dorsal/ventral axis specification [PMID 24308972]